Candidate Homo sapiens genes, from OCR of the figure and alias matching: SULT1A1, TRO, OFD1

Caption: SREBP pathway in fungi. (A) S. pombe. In the presence of oxygen, sterols inhibit proteolysis of Sre1 and Ofd1 accelerates Sre1N degradation. In the absence of oxygen, both Sre1 proteolysis and stability increase, leading to upregulation of genes required for sterol synthesis and adaptation to low oxygen levels. How Sre1 is released from the membrane is unknown. (B) C. neoformans. Under low-oxygen conditions, CnSre1 is released from the membrane by the site 2 protease homolog Stp1 and CnSre1N activates genes required for sterol synthesis and metal homeostasis. Whether CnSre1N is regulated by Ofd1 is not known.
Paper: Sterol Regulatory Element Binding Proteins in Fungi: Hypoxic Transcription Factors Linked to Pathogenesis  . Clara M. Bien, et al. Eukaryot Cell. 2010 Mar;9(3):352-359. PMC2837984, F2
Pathway figure: SREBP pathway in fungi
